Integrated networks of ISKNV infection outlining biochemical pathways related to glycolysis/gluconeogenesis, the pentose phosphate pathway, galactose metabolism, and amino sugar and nucleotide sugar metabolism
Non-Targeted UHPLC-Q-TOF/MS-Based Metabolomics Reveals a Metabolic Shift from Glucose to Glutamine in CPB Cells during ISKNV Infection Cycle. Xiaozhe Fu, et al. Metabolites. 2019 Sep;9(9):174. PMC6780522, F4

Integrated networks of ISKNV infection outlining biochemical pathways related to glycolysis/gluconeogenesis, the pentose phosphate pathway, galactose metabolism, and amino sugar and nucleotide sugar metabolism. Metabolites are represented by circles. Changes in the levels of metabolites (circles) relative to the control groups are color-coded to represent up-regulation (red) or down-regulation (green). Colorless boxes indicate that no difference was detected. Metabolomics data were collected from six groups of parallel samples of CPB cells using UHPLC-Q-TOF/MS. Abbreviations: hpi, hours post-infection.
